MIBiG BGC0001910: cyslabdan A, cyslabdan B, cyslabdan C

Organism: Streptomyces cyslabdanicus (NCBI taxon 1470456)
Biosynthetic class: terpene, Diterpene (precursor IPP; prenyltransferases cldA; synthases cldD)
Locus: LC064028.1
Annotation: completeness unknown, quality questionable.

Compounds
- cyslabdan A: C25H41NO5S, 467.2705 Da; class Diterpenoid; SMILES C/C(=C\C[C@@H]1[C@]2(CCCC([C@@H]2C[C@@H]([C@@]1(CSC[C@@H](C(=O)O)NC(=O)C)O)O)(C)C)C)/C=C; structure evidence: Mass spectrometry [doi:10.1007/s10295-015-1694-6]; database ids pubchem:24778014
- cyslabdan B: C25H41NO6S, 483.2655 Da; class Diterpenoid; SMILES C=C/C(C)=C/C[C@@H]1[C@@]2(C)CCCC(C)(C)[C@@H]2C[C@H](O)[C@@]1(O)[C@@H](O)SC[C@H](NC(C)=O)C(=O)O; structure evidence: Mass spectrometry [doi:10.1007/s10295-015-1694-6]; database ids npatlas:NPA002918
- cyslabdan C: C25H41NO6S, 483.2655 Da; class Diterpenoid; SMILES C=C/C(C)=C/C[C@@H]1[C@@]2(C)C[C@@H](O)CC(C)(C)[C@@H]2C[C@H](O)[C@@]1(O)CSC[C@H](NC(C)=O)C(=O)O; structure evidence: Mass spectrometry [doi:10.1007/s10295-015-1694-6]; database ids npatlas:NPA031269

Enzyme order: cldA -> cldB -> cldD -> cldC => 8,17-epoxy-7-hydroxylabda-12,14-diene (C=C/C(C)=C/C[C@@H]1[C@@]2(C)CCCC(C)(C)[C@@H]2C[C@H](O)[C@@]12CO2) [doi:10.1007/s10295-015-1694-6]

Operon: cldA, cldC, cldB, cldD

Genes, in cluster order
- BAR97444.1: acetyltransferase. predicted role: biosynthetic, additional
- cvnA (BAR97445.1): histidine sensor kinase
- cvnB (BAR97446.1): hypothetical protein
- cvnC (BAR97447.1): hypothetical protein
- cvnD (BAR97448.1): ATP/GTP-binding protein
- BAR97449.1: cytochrome P450. predicted role: biosynthetic, additional
- cldA (BAR97450.1): geranylgeranyl diphosphate synthase. predicted role: biosynthetic, additional
- cldB (BAR97451.1): labdadienyl diphosphate synthase
- cldC (BAR97452.1): Cytochrome P450. predicted role: biosynthetic, additional; domains p450
- cldD (BAR97453.1): labdatriene synthase. predicted role: biosynthetic; domains Terpene_synth_C
- Mca (BAR97454.1): amidase

References: PMID 26507838, doi:10.1007/s10295-015-1694-6